Pathway figure: Flowering and sex determination metabolic pathways: identification of candidate genes underneath the QTLs
Paper: Genetic Architecture of Flowering Time and Sex Determination in Hemp (Cannabis sativa L.): A Genome-Wide Association Study. Jordi Petit, et al. Front Plant Sci. 2020;11:569958. PMC7672029, F4
Candidate Homo sapiens genes, from OCR of the figure and alias matching: CRY1, FL1, F11, TF, AN, AGL

Caption: Flowering and sex determination metabolic pathways: identification of candidate genes underneath the QTLs. The QTLs for flowering time are found in different flowering dependent pathways (photoperiod, temperature, and endogenous flowering pathways). Photoperiod pathway involves genes of the perception and transduction of light signals [ultraviolet-B receptors (uvr8), circadian timekeeper (xap5), suppressor of PHYA-105 (spa1), cryptochromes (cry1), phytochrome A (phyA), and phytochrome E (phyE)]. Temperature pathway involves vrn1, a vernalization dependent transcription factor. Both photoperiod and temperature pathways activate signaling pathways and/or transcription factors involved in the endogenous flowering pathway to regulate floral meristem identity genes, such as leafy (lfy). Genes that code for these transcription factors include flowering locus C (FLC), flowering locus D (FLD), flowering locus T (FLORIGEN or FT), suppressor of overexpression of constans1 (soc1), and gibberellic acid insensitive (gai gene – DELLA protein), among others. TF is used to summarize all transcription factors inducing floral meristem identity genes. Endogenous pathway also include the regulatory element of flowering genes, miR156. The QTLs for sex determination are found in metabolic pathways involved in regulation of phytohormones gibberellic acid (GA) or auxins. These pathways include B-class homeotic genes involved in the development of male flower organs and auxin response factors genes (ARFs) involved in female flower development.
